# O-Acetylneuraminic acid
KEGG compound C03525
Also called: O-Acetylated sialic acid

[Properties]
  Formula: C11H19NO9
  Exact mass: 309.1060
  Mol weight: 309.27

[Classification]
  Compounds with biological roles > Carbohydrates > Monosaccharides > Amino sugars

[Cross-references]
  PubChem: 6333
  NIKKAJI: J2.742.962I
